Genistein (part 1 of 5)
Rattus norvegicus, Comparative Toxicogenomics Database, MeSH D019833

Genistein results in increased expression of mRNA:
- Acta2, Ahnak, Ak4, Atp1b3, Cavin3, Ceacam1, Ckb, Col2a1, Col5a1, Crispld2, Cuzd1, Egr1, Eno1, Gadd45a, Gas6, Ghr, Got1, Gpr20, Gsto1, Hsd11b2, Igf1, Il4r, Klf4, Ldha, Lpar1, Ndrg2, Ntrk2, Nudt4, Pfkp, Pgk1, Pim3, Pkm, Plod2, Prkce, Prnp, Ptgis, Ptpn1, Rassf2, Ret, S100g, Scgb1c1, Serpinb9, Sgk1, Slc2a1, Stc1, Tpi1, Twist2, Vldlr (PMID 12075121)
- Atp5mc2, Babam2, Ca2, Cd9, Clca1, Cops7a, Coq7, Crk, Cyth1, Dstn, Eif2ak2, Esr2, Fabp3, Gapdh, Hspa1b, Hsph1, Krt15, Krt5, Lgals7, Lrp4, Mal2, Mbp, Mccc2, Mpc1, Nup155, Ppif, Prepl, Qsox1, Rab25, Ralgapa1, Rfc3, Rpl39, Ryk, Sc5d, Scn7a, Serp1, Sfrp2, Sncg, Snrpb2, Tfpi, Tfrc, Thrsp, Timm8a1, Ube2d3, Vdac1, Wap (PMID 17341692)
- Ace, Adcy4, Ak1, Anxa5, Atp1b1, B2m, Camk2d, Cckbr, Clcn3, Clcn7, Cma1, mt-Co1, Csrp3, Cyb5a, Cyct, Dlc1, Dpp6, Ece1, Epha7, Gclc, Gip, Glra1, Hpcal1, Htr1b, Kcna2, Lpl, Mmp10, Nras, Pcna, Pla2g2c, Plcd1, Ptpn21, Rab12, Rab15, Rab2a, Rbl2, Rps11, Rps3a, Slc12a1, Slc27a1, Syn1, Tgfbr2, Ywhaq (PMID 21782745)
- Alas1, Aldh5a1, Apeh, Apob, Atp5po, Atp6ap1, Cxcl10, Epha8, Ereg, Ghrh, Gzmc, Hspa1a, Ikbkb, Klhl41, Lbp, Lcp2, Mcpt1, Nme7, Pfkfb4, Rab14, Rph3a, Rpn2, Slc1a5, Slc22a6, Slco1a1, Slfn3, SMR2, Stk17b (PMID 17010207)
- Crp, F2, F7, Fga, Fgb, Plat, Plg, Serpine1 (PMID 20838740)
- Abcc9, Gja1, Hao2, Hmgcs2, Slc16a1, Slc18a3, Sprr1a (PMID 15901920)
- Elf5, Fhl1, Mylk2, Pygm, Tfap2c (PMID 23160963)
- Abcb1a, Abcg2, Cyp3a23-3a1, Gsta1 (PMID 32185415)
- Ar, Gjb6, Sohlh2 (PMID 25031359)
- Cd163, Cd68, Il10 (PMID 32533902)
- Cebpa, Cebpb, Pparg (PMID 24361872)
- Cst3, Egf, Oprpn (PMID 29863768)
- Runx2, Sparc, Spp1 (PMID 21877759)
- Aqp3, Mki67 (PMID 20381596)
- Ca6, Oprpn (PMID 23410115)
- Casp3, Dazl (PMID 32827888)
- Cdkn1a, Hsd3b1 (PMID 31201582)
- Dio2, Krt19 (PMID 22504913)
- Esr1, Igf1r (PMID 16443925)
- Ltf, Vegfa (PMID 29217487)
- Pdgfra, Pdgfrb (PMID 12604637)
- C3 (PMID 11331651)
- Dio1 (PMID 24793811)
- Hsp90ab1 (PMID 15229138)
- Igfbp1 (PMID 15795090)
- Pgr (PMID 10397250)

Genistein results in decreased expression of mRNA:
- Acp5, Ahsg, Akap12, Apoc1, Cntn3, Col1a2, Cpa3, Cpe, Cyp1b1, Dlx5, Enpp2, Fat1, Fetub, Fzd1, Gclm, Gnmt, Gstm5, Hbg1, Hmgb2, Il18, Lgals5, Mgst1, Mir16-2, Nrgn, Pias3, Postn, Rbp4, Scd2, Serpina1, Tjp1, Uchl1 (PMID 12075121)
- Arrb1, Atf2, Atp7b, Bcl2, Bin1, Cd8b, Csnk2b, Ddit3, Fosl1, Gad1, Gcgr, Gria1, Grin2a, Hsd11b1, Id1, Kcnj12, Lipc, Plcd4, Plcg1, Prmt1, Psmb8, Scn4a, Slc10a1, Slc13a2, Slc22a6, Slc2a3, Tacr3 (PMID 21782745)
- Acvr2a, Cdh22, Gusb, Il17b, Notch2, P3h3, Ros1, Scpep1, Slc7a7, Smpdl3a, Wnt5a (PMID 17341692)
- Ca8, Gdf10, Gria2, Igfbp5, Mmp3, Nr2f2, Rasd2, Sfrp2, Spp1 (PMID 22504913)
- Cpa1, Cyp17a1, Lhcgr, Nppc, Pla2g1b, Star, Zfp354a (PMID 15901920)
- Dcn, Fn1, Hsd3b1, Pdgfra (PMID 25031359)
- Ar, Mapk1, Mapk3 (PMID 16443925)
- Cst3, Egf, Tgfa (PMID 23410115)
- Igfbp1, Pcna, S100g (PMID 17049845)
- Myf5, Myod1, Wnt10b (PMID 24361872)
- Anxa1, Cd33 (PMID 32533902)
- Aqp9, Igf1 (PMID 20381596)
- Cyp11a1, Fas (PMID 32827888)
- Fkbp5, Pla2g2d (PMID 23160963)
- Tg, Tpo (PMID 24793811)
- Abcb4 (PMID 19364372)
- Ccl2 (PMID 12846738)
- Clu (PMID 14689164)
- Col1a1 (PMID 11749858)
- Cyp19a1 (PMID 12035542)
- Esr1 (PMID 20838740)

Genistein results in increased methylation of gene:
- Abhd4, Acot9, Acsm3, Acvr1, Adtrp, Akap7, Ank1, Ap1b1, Arhgap15, Arhgap18, Atp9b, C7h12orf56, Castor2, Ccnb2, Cldn2, Clic4, Col11a1, Edn1, Eef1a1, Adgre4, Faap24, Ffar4, Fign, Flnb, Frk, Glg1, Gpr3, Gtpbp2, Hopx, Kifc3, Magi1, Mrps18a, Myof, Myrip, Nefh, Nfib, Nos1ap, Nt5dc1, Or7r1, Or8b101d, Or8b43, Or8b43b, Or8b51b, Or8c13, Or8c16c, Pde6c, Pdha1, Phactr1, Phka2, Ppia, Psmd10, Qrfp, Raver2, Rbms1, Rexo5, RGD1559600, Rhoxf8, Rhoxf7, Rimbp2, Sat1, Slc7a9, Snapc3, Spmip8, Tbk1, Thumpd1, Tmem132d, Tspyl1, Tspyl4, Ttc39b, Vegfa, Wwc2, Xpot, Zfp958 (PMID 28505145)

Genistein results in increased expression of protein:
- Akap6, Apob, Atp6v0a2, Ercc6, Hp, Ints10, Irak2, Npat, Pacsin1, Pole, Ppig, Setd2, Spats2l, Ttf2, Uchl5, Usp37, Zbtb7a, Zfp707, Zmynd8 (PMID 24552547)
- Apoa1, Cald1, Fetub, Gc, Hnrnph1, Hpx, Pdia3, Prdx2 (PMID 22649256)
- Esr2, Pcna (PMID 29217487)
- Hsp90aa1, Hsp90ab1 (PMID 15229138)
- Pdgfra, Pdgfrb (PMID 12604637)
- Abcb1b (PMID 32185415)
- Cdh1 (PMID 17166883)
- Crp (PMID 20838740)
- Egf (PMID 29863768)
- Egfr (PMID 15781664)
- Gsta1 (PMID 34214573)
- Igf1r (PMID 16443925)
- Ltf (PMID 24487097)
- Pgr (PMID 15456929)
- Plau (PMID 17823541)

Genistein results in decreased methylation of gene:
- Angptl8, Arhgap18, Bola3, Btbd10, Cbx7, Cela2a, Cldn3, Cmklr2, Coq2, Ctrc, Dmp1, Dnajc16, Dspp, Efhd2, Fign, Hnrnpab, Hpse, Hsf2bp, Kank2, Mob1a, Mthfd2, Ndufs1, Nhp2, Pclo, Pdxk, Phactr1, Pomp, Rrp1, Slc4a5, Sparcl1, Stard13, Sult1c3, Tfdp1, Tsc22d4 (PMID 28505145)

Genistein results in decreased expression of protein:
- Atad3a, Dync2i1, Fcho2, Kdm4a, Mmp3, Pdzd4, Rapgef5, Rock2, Tecta, Tiam2, Tifa, Urb1, Vgf (PMID 24552547)
- Anxa1, Anxa2, Kdr, Krt19 (PMID 22649256)
- Ncoa2, Ncoa3, Src (PMID 24884420)
- Hsd3b1, Pdgfra (PMID 25031359)
- Tg, Tpo (PMID 24793811)
- Casp3 (PMID 29217487)
- Esr1 (PMID 15778002)
- Fshb (PMID 19672408)
- Kiss1 (PMID 20951797)
- Pcna (PMID 17049845)

Genistein results in decreased activity of protein:
- Cat, Gsr (PMID 10647909)
- Abcc1 (PMID 12893836)
- Akr1c1 (PMID 16788056)
- Src (PMID 15592923)

Genistein affects the expression of mRNA:
- Clu (PMID 11331651)
- Cyp17a1 (PMID 32827888)
- Pgr (PMID 23410115)
- S100g (PMID 15795090)
- Tnf (PMID 32533902)

Genistein results in decreased phosphorylation of protein:
- Map2k1, Map2k2, Mapk1, Mapk3, Raf1 (PMID 15781664)

Genistein results in decreased expression of:
- Esr1, Pcna, Pgr, Tp63 (PMID 12929590)

Genistein affects the activity of protein:
- Ahr (PMID 19286049)
- Igf1 (PMID 11548882)
- Top2a (PMID 26723871)

Genistein results in increased phosphorylation of protein:
- Akt1, Ezh2 (PMID 22504913)
- Esr1 (PMID 17323972)

Genistein binds to protein:
- Ar (PMID 14565775)
- Esr1 (PMID 19913605)
- Esr2 (PMID 11880592)

Genistein results in increased cleavage of protein:
- Casp3, Casp9, Parp1 (PMID 24884420)

Genistein affects the expression of:
- Enam, Klk4 (PMID 27352425)

Genistein affects the expression of protein:
- Esr1 (PMID 11731036)
- Th (PMID 16427766)

Genistein results in increased activity of protein:
- Esr1 (PMID 11750080)
- Pparg (PMID 19903033)

Genistein results in decreased cleavage of protein:
- Casp3 (PMID 24884420)

Genistein results in increased expression of protein alternative form:
- Pgr (PMID 15778002)

Genistein results in decreased expression of protein alternative form:
- Ptma (PMID 10606005)

Genistein affects the activity of:
- Tnf (PMID 15086448)

Genistein results in increased methylation of promoter:
- Wnt10b (PMID 24361872)

Interactions in context:
- [Genistein co-treated with Diethylhexyl Phthalate] results in increased expression of ABCA6 mRNA (PMID 36674726)
- Ketoconazole inhibits the reaction [Genistein results in increased expression of ABCB1A mRNA] (PMID 32185415)
- NR1I2 protein affects the reaction [Genistein results in increased expression of ABCB1A mRNA] (PMID 32185415)
- sulforaphane inhibits the reaction [Genistein results in increased expression of ABCB1A mRNA] (PMID 32185415)
- Genistein inhibits the reaction [Diethylhexyl Phthalate results in increased expression of ABCB1B mRNA] (PMID 26316063)
- [Genistein results in decreased activity of ABCC1 protein] which results in increased uptake of Vincristine (PMID 12893836)
- Genistein inhibits the reaction [Diethylhexyl Phthalate results in increased expression of ABCG2 mRNA] (PMID 26316063)
- Ketoconazole inhibits the reaction [Genistein results in increased expression of ABCG2 mRNA] (PMID 32185415)
- [bisphenol A co-treated with Genistein] results in increased methylation of ACAD11 gene (PMID 28505145)
- [Genistein co-treated with Methoxychlor] results in increased expression of ACE mRNA (PMID 21782745)
- Genistein inhibits the reaction [Aldosterone results in increased expression of ACE mRNA] (PMID 15932931)
- Genistein inhibits the reaction [Aluminum Chloride results in increased activity of ACHE protein] (PMID 28552514)
- [Genistein co-treated with Methoxychlor] results in decreased expression of ACSL6 mRNA (PMID 21782745)
- Genistein inhibits the reaction [Fructose results in increased expression of ACTA2 protein] (PMID 21704028)
- Genistein inhibits the reaction [Galactosamine results in increased expression of ACTA2 mRNA] (PMID 27876602)
- Genistein inhibits the reaction [Galactosamine results in increased expression of ACTA2 protein] (PMID 27876602)
- [Genistein co-treated with vinclozolin] results in increased expression of ACTN2 mRNA (PMID 23160963)
- [Diethylhexyl Phthalate co-treated with Genistein] results in decreased expression of ADAMTS2 mRNA (PMID 25031359)
- [Genistein co-treated with estradiol-17-benzoate co-treated with Progesterone] results in increased expression of ADCY2 protein (PMID 26529183)
- [Genistein co-treated with estradiol-17-benzoate] results in increased expression of ADCY2 protein (PMID 26529183)
- [Genistein co-treated with Methoxychlor] results in increased expression of ADCY4 mRNA (PMID 21782745)
- [bisphenol A co-treated with Genistein] results in increased methylation of ADCY5 gene (PMID 28505145)
- [Diethylhexyl Phthalate co-treated with Genistein] results in increased expression of ADGRF5 mRNA (PMID 32533902)
- [Diethylhexyl Phthalate co-treated with Genistein] results in decreased expression of ADM2 mRNA (PMID 32533902)
- [Genistein co-treated with Methoxychlor] results in decreased expression of ADRA2C mRNA (PMID 21782745)
- [bisphenol A co-treated with Genistein] results in increased methylation of AEBP1 gene (PMID 28505145)
- [bisphenol A co-treated with Genistein] results in decreased methylation of AFF1 gene (PMID 28505145)
- [Diethylhexyl Phthalate co-treated with Genistein] results in increased expression of AGER mRNA (PMID 32533902)
- Genistein inhibits the reaction [Fructose results in increased expression of AGER protein] (PMID 21704028)
- [bisphenol A co-treated with Genistein] results in increased methylation of AGTR2 gene (PMID 28505145)
- [Genistein co-treated with Methylcholanthrene] affects the activity of AHR protein (PMID 19286049)
- [Genistein co-treated with Tetrachlorodibenzodioxin] affects the activity of AHR protein (PMID 19286049)
- [Genistein co-treated with Methoxychlor] results in increased expression of AK1 mRNA (PMID 21782745)
- [Genistein co-treated with Methoxychlor] results in increased expression of AK2 mRNA (PMID 21782745)
- bisphenol A inhibits the reaction [Genistein results in increased phosphorylation of AKT1 protein] (PMID 24884420)
- Genistein inhibits the reaction [bisphenol A results in increased expression of and results in increased phosphorylation of AKT1 protein] (PMID 24884420)
- Genistein inhibits the reaction [lead acetate results in increased phosphorylation of AKT1 protein] (PMID 26797587)
- Genistein inhibits the reaction [lipoteichoic acid results in increased phosphorylation of AKT1 protein] (PMID 20685402)
- [bisphenol A co-treated with Genistein] results in increased expression of AKT3 protein (PMID 24884420)
- Genistein inhibits the reaction [Aluminum Chloride results in decreased expression of ALB protein] (PMID 28552514)
- [Genistein co-treated with Methoxychlor] results in decreased expression of ALDOC mRNA (PMID 21782745)
- [bisphenol A co-treated with Genistein] results in decreased methylation of ALG8 gene (PMID 28505145)
- [Genistein co-treated with Methoxychlor] results in decreased expression of ALPL mRNA (PMID 21782745)
- [Diethylhexyl Phthalate co-treated with Genistein] results in decreased expression of AMH mRNA (PMID 25031359)
- [Genistein co-treated with Methoxychlor] results in decreased expression of AMPH mRNA (PMID 21782745)
- [Diethylhexyl Phthalate co-treated with Genistein] results in increased expression of ANKRD17 mRNA (PMID 32533902)
- Genistein promotes the reaction [Diethylhexyl Phthalate affects the expression of ANPEP mRNA] (PMID 32533902)
- [Diethylhexyl Phthalate co-treated with Genistein] results in decreased expression of ANXA1 mRNA (PMID 25031359)
- [Genistein co-treated with Methoxychlor] results in decreased expression of ANXA1 mRNA (PMID 21782745)
- [bisphenol A co-treated with Genistein] results in increased methylation of AP1AR gene (PMID 28505145)
- [Genistein co-treated with Diethylhexyl Phthalate] results in increased expression of APOA1 mRNA (PMID 36674726)
- [Diethylhexyl Phthalate co-treated with Genistein] results in increased expression of AR mRNA (PMID 25031359)
- [Genistein co-treated with vinclozolin] affects the expression of AR mRNA (PMID 23410115)
- [Genistein co-treated with vinclozolin] results in decreased expression of AR mRNA (PMID 29863768)
- Genistein inhibits the reaction [bisphenol A results in increased expression of AR protein] (PMID 26260748)
- Genistein inhibits the reaction [Diethylhexyl Phthalate results in increased expression of AR mRNA] (PMID 26316063)
- [bisphenol A co-treated with Genistein] results in increased methylation of ARHGDIB gene (PMID 28505145)
- [bisphenol A co-treated with Genistein] results in increased methylation of ARL5C gene (PMID 28505145)
- [Genistein co-treated with Methoxychlor] results in decreased expression of ARR3 mRNA (PMID 21782745)
- [Genistein co-treated with Methoxychlor] results in decreased expression of ARRB1 mRNA (PMID 21782745)
- [bisphenol A co-treated with Genistein] results in increased methylation of ASH2L gene (PMID 28505145)
- [Genistein co-treated with Methoxychlor] results in increased expression of ATP1B1 mRNA (PMID 21782745)
- [Genistein co-treated with Methoxychlor] results in decreased expression of ATP2A2 mRNA (PMID 21782745)
- [Genistein co-treated with Methoxychlor] results in increased expression of ATP2A3 mRNA (PMID 21782745)
- [bisphenol A co-treated with Genistein] results in increased methylation of ATP2C1 gene (PMID 28505145)
- [Genistein co-treated with Methoxychlor] results in decreased expression of ATP4B mRNA (PMID 21782745)
- [Genistein co-treated with Methoxychlor] results in decreased expression of ATP5MC1 mRNA (PMID 21782745)
- [Genistein co-treated with Methoxychlor] results in decreased expression of ATP7B mRNA (PMID 21782745)
- [bisphenol A co-treated with Genistein] results in decreased methylation of AUH gene (PMID 28505145)
- [Genistein co-treated with Methoxychlor] results in decreased expression of AVPR1B mRNA (PMID 21782745)
- [Diethylhexyl Phthalate co-treated with Genistein] results in decreased expression of B4GALNT1 mRNA (PMID 32533902)
- [bisphenol A co-treated with Genistein] results in decreased methylation of B4GALT6 gene (PMID 28505145)
- Genistein inhibits the reaction [Aluminum Chloride results in increased expression of BACE1 mRNA] (PMID 28552514)
- [Genistein co-treated with Methoxychlor] results in increased expression of BAD mRNA (PMID 21782745)
- [bisphenol A co-treated with Genistein] results in increased methylation of BAG4 gene (PMID 28505145)
- Genistein affects the reaction [lead acetate results in increased expression of BAX protein] (PMID 26797587)
- [bisphenol A co-treated with Genistein] results in increased methylation of BCAR1 gene (PMID 28505145)
- Genistein inhibits the reaction [Ethanol results in increased expression of BCL2 mRNA] (PMID 23274713)
- Genistein inhibits the reaction [lead acetate results in decreased expression of BCL2 protein] (PMID 26797587)
- [Genistein co-treated with Methoxychlor] results in increased expression of BDKRB2 mRNA (PMID 21782745)
- [Genistein co-treated with Methoxychlor] results in decreased expression of BIN1 mRNA (PMID 21782745)
- [Genistein co-treated with Methoxychlor] results in decreased expression of BMP2 mRNA (PMID 21782745)
- [Diethylhexyl Phthalate co-treated with Genistein] results in increased expression of BMPR1A mRNA (PMID 32533902)
- [bisphenol A co-treated with Genistein] results in increased methylation of BNIP3 gene (PMID 28505145)
- [bisphenol A co-treated with Genistein] results in increased methylation of C1S gene (PMID 28505145)
- Genistein inhibits the reaction [Estradiol affects the expression of C3 mRNA] (PMID 17049845)
- Isoflavones inhibits the reaction [Genistein results in increased expression of C3 mRNA] (PMID 20381596)
- [bisphenol A co-treated with Genistein] results in increased methylation of C3H20ORF144 gene (PMID 28505145)
- [bisphenol A co-treated with Genistein] results in increased methylation of CACNB1 gene (PMID 28505145)
- [Diethylhexyl Phthalate co-treated with Genistein] results in decreased expression of CAMP mRNA (PMID 32533902)
- [Diethylhexyl Phthalate co-treated with Genistein] results in decreased expression of CAPG mRNA (PMID 32533902)
- [vinclozolin co-treated with Genistein] results in increased expression of CAR6 mRNA (PMID 23410115)
- [bisphenol A co-treated with Genistein] results in increased methylation of CARHSP1 gene (PMID 28505145)
- [bisphenol A co-treated with Genistein] results in increased methylation of CARS2 gene (PMID 28505145)
- bisphenol A inhibits the reaction [Genistein results in increased cleavage of CASP3 protein] (PMID 24884420)
- [Genistein co-treated with bisphenol A] results in decreased cleavage of CASP3 protein (PMID 24884420)
- Genistein inhibits the reaction [Arsenic Trioxide results in increased activity of CASP3 protein] (PMID 23363563)
- Genistein inhibits the reaction [bisphenol A results in decreased cleavage of CASP3 protein] (PMID 24884420)
- Genistein inhibits the reaction [Diethylhexyl Phthalate results in increased cleavage of CASP3 protein] (PMID 29328408)
- Genistein inhibits the reaction [Diethylhexyl Phthalate results in increased expression of CASP3 mRNA] (PMID 29328408)
- Genistein inhibits the reaction [lead acetate results in increased cleavage of CASP3 protein] (PMID 26797587)
- Genistein inhibits the reaction [mono-(2-ethylhexyl)phthalate results in increased expression of and results in increased cleavage of CASP3 protein] (PMID 29259978)
- Genistein inhibits the reaction [mono-(2-ethylhexyl)phthalate results in increased expression of CASP3 mRNA] (PMID 29259978)
- bisphenol A promotes the reaction [Genistein results in increased cleavage of CASP9 protein] (PMID 24884420)
- [Genistein co-treated with vinclozolin] results in increased expression of CASQ1 mRNA (PMID 23160963)
- Genistein inhibits the reaction [Diethylhexyl Phthalate results in increased expression of CAT mRNA] (PMID 26316063)
- Genistein inhibits the reaction [Ethanol results in decreased activity of CAT protein] (PMID 23274713)
- Genistein inhibits the reaction [lead acetate results in decreased expression of CAT protein] (PMID 26797587)
- [bisphenol A co-treated with Genistein] results in increased methylation of CBFA2T2 gene (PMID 28505145)
- [bisphenol A co-treated with Genistein] results in increased methylation of CBFB gene (PMID 28505145)
- [Diethylhexyl Phthalate co-treated with Genistein] results in increased expression of CBFB mRNA (PMID 32533902)
- [bisphenol A co-treated with Genistein] results in increased methylation of CBP gene (PMID 28505145)
- [Genistein co-treated with vinclozolin] results in decreased expression of CCNB1 mRNA (PMID 23160963)
- [Genistein co-treated with Methoxychlor] results in decreased expression of CCND2 mRNA (PMID 21782745)
- [Genistein co-treated with Methoxychlor] results in decreased expression of CCNE1 mRNA (PMID 21782745)
- [bisphenol A co-treated with Genistein] results in decreased methylation of CCNK gene (PMID 28505145)
- [Diethylhexyl Phthalate co-treated with Genistein] results in decreased expression of CD300LB mRNA (PMID 32533902)
- [Genistein co-treated with Diethylhexyl Phthalate] results in increased expression of CD33 mRNA (PMID 32533902)
- Genistein promotes the reaction [Diethylhexyl Phthalate results in increased expression of CD38 mRNA] (PMID 32533902)
- [Genistein co-treated with Methoxychlor] results in decreased expression of CD8B mRNA (PMID 21782745)
- [Diethylhexyl Phthalate co-treated with Genistein] results in increased expression of CD96 mRNA (PMID 25031359)
- [Genistein co-treated with vinclozolin] results in decreased expression of CDC20 mRNA (PMID 23160963)
- [Genistein co-treated with Methoxychlor] results in decreased expression of CDC25B mRNA (PMID 21782745)
- [Genistein co-treated with Diethylhexyl Phthalate] results in increased expression of CDH1 mRNA (PMID 26316063)
- Genistein inhibits the reaction [Diethylhexyl Phthalate results in increased expression of CDH2 mRNA] (PMID 26316063)
- [Genistein co-treated with Diethylhexyl Phthalate] results in increased expression of CDH3 mRNA (PMID 26316063)
- [Genistein co-treated with Methoxychlor] results in decreased expression of CDK16 mRNA (PMID 21782745)
- Genistein inhibits the reaction [bisphenol A results in decreased expression of CDKN1A protein] (PMID 24884420)
- Genistein inhibits the reaction [bisphenol A results in increased expression of CDKN1A protein] (PMID 24884420)
- [bisphenol A co-treated with Genistein] results in increased methylation of CES4A gene (PMID 28505145)
- [Colforsin co-treated with Genistein] results in increased activity of CFTR protein (PMID 17596272)
- [Genistein co-treated with estradiol-17-benzoate co-treated with Progesterone] results in increased expression of CFTR mRNA (PMID 26529183)
- [Genistein co-treated with estradiol-17-benzoate co-treated with Progesterone] results in increased expression of CFTR protein (PMID 26529183)
- [Genistein co-treated with estradiol-17-benzoate] results in increased expression of CFTR mRNA (PMID 26529183)
- [Genistein co-treated with estradiol-17-benzoate] results in increased expression of CFTR protein (PMID 26529183)
- [bisphenol A co-treated with Genistein] results in increased methylation of CHRM3 gene (PMID 28505145)
- [Genistein co-treated with Methoxychlor] results in decreased expression of CHRNA1 mRNA (PMID 21782745)
- [Genistein co-treated with Methoxychlor] results in decreased expression of CHRNA4 mRNA (PMID 21782745)
- [Genistein co-treated with Methoxychlor] results in decreased expression of CHRNA5 mRNA (PMID 21782745)
- [bisphenol A co-treated with Genistein] results in increased methylation of CHRNB2 gene (PMID 28505145)
- [bisphenol A co-treated with Genistein] results in decreased methylation of CHST12 gene (PMID 28505145)
- [bisphenol A co-treated with Genistein] results in decreased methylation of CHST9 gene (PMID 28505145)
- [Diethylhexyl Phthalate co-treated with Genistein] results in increased expression of CHUK mRNA (PMID 32533902)
- [bisphenol A co-treated with Genistein] results in increased methylation of CILP2 gene (PMID 28505145)
- [Genistein co-treated with vinclozolin] results in increased expression of CKM mRNA (PMID 23160963)
- [Genistein co-treated with Methoxychlor] results in decreased expression of CLCN1 mRNA (PMID 21782745)
- [Genistein co-treated with Diethylhexyl Phthalate] results in increased expression of CLIC2 mRNA (PMID 36674726)
- [Genistein co-treated with Methoxychlor] results in decreased expression of CLPS mRNA (PMID 21782745)
- [bisphenol A co-treated with Genistein] results in decreased methylation of CLSTN1 gene (PMID 28505145)
- Genistein promotes the reaction [Ethinyl Estradiol results in decreased expression of CLU mRNA] (PMID 16639590)
- Isoflavones inhibits the reaction [Genistein results in decreased expression of CLU mRNA] (PMID 20381596)
- [Genistein co-treated with Methoxychlor] results in increased expression of CMA1 mRNA (PMID 21782745)
- [bisphenol A co-treated with Genistein] results in decreased methylation of CMTR1 gene (PMID 28505145)
- [bisphenol A co-treated with Genistein] results in increased methylation of CNOT2 gene (PMID 28505145)
- [bisphenol A co-treated with Genistein] results in increased methylation of COG6 gene (PMID 28505145)
- Genistein inhibits the reaction [Galactosamine results in increased expression of COL1A1 mRNA] (PMID 27876602)
- Genistein inhibits the reaction [TGFB1 protein results in increased expression of COL1A1 mRNA] (PMID 12580099)
- [bisphenol A co-treated with Genistein] results in increased methylation of COL1A2 gene (PMID 28505145)
- [bisphenol A co-treated with Genistein] results in increased methylation of COL23A1 gene (PMID 28505145)
- Genistein inhibits the reaction [Ethanol results in increased expression of COL3A1 protein] (PMID 23274713)
- Genistein inhibits the reaction [Galactosamine results in increased expression of COL3A1 mRNA] (PMID 27876602)
- [Diethylhexyl Phthalate co-treated with Genistein] results in increased expression of COL4A1 mRNA (PMID 32533902)
- [Genistein co-treated with Methoxychlor] results in increased expression of COX1 mRNA (PMID 21782745)
- [Genistein co-treated with Diethylhexyl Phthalate] results in decreased expression of COX4I2 mRNA (PMID 36674726)
- [Genistein co-treated with Methoxychlor] results in decreased expression of COX5B mRNA (PMID 21782745)
- [Genistein co-treated with Methoxychlor] results in decreased expression of COX6A2 mRNA (PMID 21782745)
- [Genistein co-treated with Methoxychlor] results in decreased expression of CP mRNA (PMID 21782745)
- [bisphenol A co-treated with Genistein] results in increased methylation of CPNE7 gene (PMID 28505145)
- [Genistein co-treated with Methoxychlor] results in decreased expression of CREB1 mRNA (PMID 21782745)
- [bisphenol A co-treated with Genistein] results in increased methylation of CRHR1 gene (PMID 28505145)
- [Genistein co-treated with Methoxychlor] results in decreased expression of CRIP2 mRNA (PMID 21782745)
